Isoindoles
Homo sapiens, Comparative Toxicogenomics Database, MeSH D054833

Interactions in context:
- ALG12 gene SNP affects the susceptibility to Isoindoles analog (PMID 25622337)
- KSR2 gene SNP affects the susceptibility to Isoindoles analog (PMID 25622337)
- MRPS27 gene SNP affects the susceptibility to Isoindoles analog (PMID 25622337)
- NEBL gene SNP affects the susceptibility to Isoindoles analog (PMID 25622337)
